Data on one enzyme class from the literature (BRENDA) (part 2 of 2)
Reaction: (2S,3S)-butane-2,3-diol + NAD+ = (S)-acetoin + NADH + H+

Variants:
- F148N (trace activity below 0.1 U/mg); Corynebacterium glutamicum [Otagiri 2010]
- F212S (site-directed mutagenesis, the mutant shows highly reduced activity compared to wild-type); Klebsiella pneumoniae [Pu 2017]
- F212W (site-directed mutagenesis, the mutant shows highly reduced activity compared to wild-type); Klebsiella pneumoniae [Pu 2017]
- F212Y (site-directed mutagenesis, the kcat of the mutant is enhanced 4-8fold compared to wild-type); Klebsiella pneumoniae [Pu 2017]
- I142Q (trace activity below 0.1 U/mg); Corynebacterium glutamicum [Otagiri 2010]
- I142Q/F148N (trace activity below 0.1 U/mg); Corynebacterium glutamicum [Otagiri 2010]
- N146A (site-directed mutagenesis, inactive mutant); Klebsiella pneumoniae [Pu 2017]
- N146Q (site-directed mutagenesis, the mutant shows unaltered activity compared to wild-type); Klebsiella pneumoniae [Pu 2017]

Subunits:
- x * 26800, SDS-PAGE; Corynebacterium glutamicum [Wang 2013]
- homodimer (2 * 26864, sequence calculation); Rhodococcus erythropolis [Wang 2014]
- homotetramer (4 * 26000, SDS-PAGE); Corynebacterium glutamicum [Shimegi 2014]
- homotetramer (4 * 30000, SDS-PAGE); Bacillus licheniformis [Xu 2016]
- tetramer (4 * 30000, SDS-PAGE); Corynebacterium glutamicum [Takusagawa 2001]
- tetramer (4 * 30000, SDS-PAGE, 4 * 27107, estimation from gene sequence); Corynebacterium glutamicum [Takusagawa 2001]
- tetramer (4 * 36000, SDS-PAGE, 4 * 35971, calculated); Mycobacterium sp. [Takeda 2014]

Molecular weight:
- 103000 Da (gel filtration); Corynebacterium glutamicum [Shimegi 2014]
- 110000 Da (gel filtration); Corynebacterium glutamicum [Takusagawa 2001]
- 125000 Da (gel filtration); Bacillus licheniformis [Xu 2016]
- 150000 Da (gel filtration); Mycobacterium sp. [Takeda 2014]
- 26000 Da (4 * 26000, SDS-PAGE); Corynebacterium glutamicum [Shimegi 2014]
- 26800 Da (x * 26800, SDS-PAGE); Corynebacterium glutamicum [Wang 2013]
- 26864 Da (2 * 26864, sequence calculation); Rhodococcus erythropolis [Wang 2014]
- 27107 Da (4 * 30000, SDS-PAGE, 4 * 27107, estimation from gene sequence); Corynebacterium glutamicum [Takusagawa 2001]
- 30000 Da (4 * 30000, SDS-PAGE); Corynebacterium glutamicum, Bacillus licheniformis [Takusagawa 2001, Xu 2016]
- 30000 Da (4 * 30000, SDS-PAGE, 4 * 27107, estimation from gene sequence); Corynebacterium glutamicum [Takusagawa 2001]
- 36000 Da; Mycobacterium sp. [Takeda 2014]

pH optimum:
- 10 (for 2,3-butanediol oxidation); Bacillus licheniformis [Xu 2016]
- 10.5 (oxidation of (S,S)-butane-2,3-diol); Corynebacterium glutamicum [Takusagawa 2001]
- 10.5 (oxidation of L-butanediol); Corynebacterium glutamicum [Takusagawa 2001]
- 5 (for diacetyl reduction); Bacillus licheniformis [Xu 2016]
- 6 (reduction of L-acetoin); Corynebacterium glutamicum [Takusagawa 2001]
- 6.2 (assay at, reduction of acetoin); Corynebacterium glutamicum [Ui 1984c]
- 7 (diacetyl reduction); Rhodococcus erythropolis [Wang 2014]
- 7.4 (assay at); Pseudomonas aeruginosa [Liu 2018]
- 8 (assay at); Serratia sp. T241, Klebsiella pneumoniae [Guo 2016, Pu 2017]
- 8 (assay at, oxidation of 2,3-butanediol); Corynebacterium glutamicum [Ui 1984c]
- 9.5 ((2S,3S)-2,3-butanediol oxidation); Rhodococcus erythropolis [Wang 2014]
- 9.8 (assay at); Corynebacterium glutamicum [Ui 1984b]

pH range:
- 4.5-10 (the enzyme shows a relatively high activity over a wide pH range from 5.0 to 8.0 for racemic acetoin reduction and more than 60% of activity is retained between pH 4.5 and 10.0); Bacillus licheniformis [Xu 2016]
- 6.1-11 (activity range); Rhodococcus erythropolis [Wang 2014]

Temperature optimum:
- 22 °C (assay at room temperature); Serratia sp. T241 [Guo 2016]
- 25 °C ((2S,3S)-2,3-butanediol oxidation); Rhodococcus erythropolis [Wang 2014]
- 25 °C (assay at); Corynebacterium glutamicum, Klebsiella pneumoniae [Ui 1984b, Ui 1984c, Pu 2017]
- 30 °C; Corynebacterium glutamicum [Ui 1984b]
- 30 °C (assay at); Pseudomonas aeruginosa [Liu 2018]
- 30 °C (diacetyl reduction); Rhodococcus erythropolis [Wang 2014]
- 37 °C; Bacillus licheniformis [Xu 2016]

Temperature range:
- 10-50 °C (activity range); Rhodococcus erythropolis [Wang 2014]

pI:
- 4.8 (isoelectric focusing); Mycobacterium sp. [Takeda 2014]
- 4.9 (isoelectric focussing); Corynebacterium glutamicum [Takusagawa 2001]
- 5.1 (calculated); Mycobacterium sp. [Takeda 2014]

pH stability:
- 7-9; Corynebacterium glutamicum [Takusagawa 2001]
- 7-9 (stable); Corynebacterium glutamicum [Takusagawa 2001]

Thermal stability:
- thermolabile; Klebsiella pneumoniae [Ui 1984a]
- 37 °C (up to, rapidly inactivated over 40°C, 30 min incubation before the enzyme assay); Corynebacterium glutamicum [Takusagawa 2001]
- 37-40 °C (The enzyme is stable up to 37°C but rapidly inactivated over 40°C); Corynebacterium glutamicum [Takusagawa 2001]
- 50 °C (at 50°C, the enzymatic activity drops rapidly to half of its initial activity within 40 min, then further decreases to 20% after 330 min); Bacillus licheniformis [Xu 2016]

Stability:
- unstable to repeated freezing and thawing during storage; Corynebacterium glutamicum [Ui 1984b]

Storage:
- -17°C, pH 8.0, stable; Corynebacterium glutamicum [Ui 1984b]
- -20°C, 4 months, activity preserved; Klebsiella pneumoniae [Voloch 1983]

Organic solvents:
- DMSO (the enzyme exhibits remarkable tolerance to dimethyl sulfoxide and retains 53.6% of the initial activity after 4 h incubation with 30% v/v DMSO); Rhodococcus erythropolis [Wang 2014]

Crystal structure:
- hanging drop vapor diffusion method with polyethylene glycol 4000 as precipitant; Corynebacterium glutamicum [Otagiri 2001]
- hanging drop vapor diffusion method, using 17% (w/v) PEG 4000, 15% (v/v) glycerol and 1% (v/v) beta-mercaptoethanol in 100 mM MES buffer pH 6.4; Corynebacterium glutamicum [Shimegi 2014]
- in complex with NAD+ and 2-mercaptoethanol, to 2.0 A resolution. The L-BDH subunit is composed of seven beta-strands, six alpha-helices and two short a helices, aFG1 and aFG2, which form a small lobe on top of the core domain. The conserved active site residues Asn112, Ser141, Tyr154 and Lys158 are located near the NAD+ molecule; Corynebacterium glutamicum [Otagiri 2010]
- X-ray analysis; Corynebacterium glutamicum [Otagiri 2001]

Cloning:
- co-expressed with glucose dehydrogenase and formate dehydrogenase in Escherichia coli BL21(DE3) cells; Corynebacterium glutamicum [Wang 2013]
- expressed in Escherichia coli BL21(DE3) cells; Corynebacterium glutamicum, Bacillus licheniformis [Shimegi 2014, Xu 2016]
- expression in Escherichia coli; Corynebacterium glutamicum [Otagiri 2001]
- expression in Escherichia coli JM109, stereospecificity of resulting L-butanediol dehydrogenase is reduced. Expressed gene contains tac-promoter and upstream region of the meso-butanediol dehydrogenase gene of Klebsiella pneumoniae IAM1063. A more stable stereospecificity is exhibited; Corynebacterium glutamicum [Ui 2001]
- expression in Escherichia coli JM109/pLBD2-CTC; Corynebacterium glutamicum [Takusagawa 2001]
- gene budC, recombinant expression of SUMO-His-tagged wild-type and mutant enzymes in Escherichia coli strain BL21-Gold from plasmid pET28a-SUMO-KpBDH; Klebsiella pneumoniae [Pu 2017]
- gene mbdh, recombinant expression of the enzyme in Escherichia coli strain BL21(DE3); Serratia sp. T241 [Guo 2016]
- genetic structure of the 2,3-BD utilization operon in Pseudomonas aeruginosa strain PAO1 and comparisons, overview; Pseudomonas aeruginosa [Liu 2018]
- L-butanediol gene containing plasmid pLBD2-CTC is expressed in Escherichia coli JM109; Corynebacterium glutamicum [Takusagawa 2001]
- recombinant overexpression of His-tagged enzyme in Escherichia coli strain BL21(DE3); Rhodococcus erythropolis [Wang 2014]
- When the enzyme gene is only expressed in Escherichia coli using the tac promoter, the stereospecificity of resulting enzyme gene is reduced. When the region upstream of the meso-butanediol dehydrogenase gene of Klebsiella pneumoniae is also involved in the expression of gene, the resulting enzyme exhibits more stable stereospecificity.; Corynebacterium glutamicum [Ui 2001]

Purification:
- HisTrap column chromatography and Superdex 200 gel filtration; Bacillus licheniformis [Xu 2016]
- HiTrap Q column chromatography and Superdex 200 gel filtration; Corynebacterium glutamicum [Shimegi 2014]
- protamine sufate precipitation; Corynebacterium glutamicum [Ui 1984b]
- recombinant enzyme; Corynebacterium glutamicum [Takusagawa 2001]
- recombinant His-tagged enzyme from Escherichia coli strain BL21(DE3) by nickel affinity chromatography; Rhodococcus erythropolis [Wang 2014]
- recombinant SUMO-His-tagged wild-type and mutant enzymes from Escherichia coli strain BL21-Gold by affinity chromatography, desalting gel filtration, and protease-mediated tag cleavage; Klebsiella pneumoniae [Pu 2017]
- streptomycin sulfate precipitation, affinity chromatography, gel filtration; Corynebacterium glutamicum [Takusagawa 2001]

Application:
- synthesis (preparation of chiral acetoinic compounds, enzymic identification for chiral acetoinic compounds or as model enzyme for studying the interrelation between enzymic stereospecificity and structure); Corynebacterium glutamicum [Takusagawa 2001]
- synthesis (the key enzymes in the microbial production of 2,3-butanediol); Rhodococcus erythropolis [Wang 2014]

Enzyme: EC 1.1.1.76: (S,S)-butanediol dehydrogenase.
Names used:
- cf. EC 1.1.1.304; Pseudomonas aeruginosa [Liu 2018]
- cf. EC 1.1.1.B20; Serratia sp. T241 [Guo 2016]
- (2R,3R)-2,3-BDH; Pseudomonas aeruginosa [Liu 2018]
- (2R,3R)-2,3-butanediol dehydrogenase; Pseudomonas aeruginosa [Liu 2018]
- (2S, 3S)-BDH; Corynebacterium glutamicum [Shimegi 2015]
- (2S, 3S)-butanediol dehydrogenase; Corynebacterium glutamicum [Shimegi 2015]
- (S,S)-2,3-BDH; Serratia sp. T241 [Guo 2016]
- (S,S)-2,3-butanediol dehydrogenase; Corynebacterium glutamicum [Jojima 2015]
- (S,S)-butanediol dehydrogenase; Corynebacterium glutamicum [Jojima 2015]
- 2,3-BDH; Corynebacterium glutamicum [Wang 2013]
- 2,3-butanediol dehydrogenase; Rhodococcus erythropolis [Wang 2014]
- acetoin(diacetyl) reductase; Rhodococcus erythropolis [Wang 2014]
- AdR; Rhodococcus erythropolis [Wang 2014]
- ADS1; Mycobacterium sp. [Takeda 2014]
- ARA1; Saccharomyces cerevisiae [Gonzalez 2010]
- BDH; Bacillus licheniformis, Corynebacterium glutamicum, Pseudomonas aeruginosa [Xu 2016, Jojima 2015, Liu 2018]
- budC; Bacillus licheniformis, Klebsiella pneumoniae [Xu 2016, Pu 2017]
- ButA; Corynebacterium glutamicum, Paenibacillus brasilensis [Jojima 2015, Dias 2018]
- L-(2S,3S)-butanediol dehydrogenase; Corynebacterium glutamicum [Shimegi 2014]
- L-BDH; Corynebacterium glutamicum [Shimegi 2014]
- LBDH; Corynebacterium glutamicum [Shimegi 2015]
- mbdh; Serratia sp. T241 [Guo 2016]
- meso-2,3-butanediol dehydrogenase; Bacillus licheniformis [Xu 2016]
- S-2,3-butanediol dehydrogenase; Paenibacillus brasilensis [Dias 2018]

References:
[Ui 1984a] Ui, S.; Matsuyama, N.; Masuda, H.; Muraki, H. Mechanism for the formation of 2,3-butanediol stereoisomers in Klebsiella pneumoniae (1984), J. Ferment. Technol., 62, 551-559.
[Ui 1984b] Ui, S.; Masuda, H.; Muraki, H. Separation and quantitation of 2,3-butanediol isomers ((-), (+), and meso) by a combined use of enzyme and gas chromatography (1984), Agric. Biol. Chem., 48, 2837-2838.
[Ui 1984c] Ui, S.; Masuda, H.; Muraki, H. Laboratory-scale production of acetoin isomers (D(-) and L(+)) by bacterial fermentation (1984), J. Ferment. Technol., 62, 151-156.
[Voloch 1983] Voloch, M.; Ladisch, M.R.; Rodwell, V.W.; Tsao, G.T. Reduction of acetoin to 2,3-butanediol in Klebsiella pneumoniae: a new model (1983), Biotechnol. Bioeng., 25, 173-183.
[Ui 2001] Ui, S.; Takusagawa, Y.; Ohtsuki, T.; Mimura, A.; Ohkuma, M.; Kudo, T. Stereochemical applications of the expression of the L-2,3-butanediol dehydrogenase gene in Escherichia coli (2001), Lett. Appl. Microbiol., 32, 93-98.
[Otagiri 2001] Otagiri, M.; Kurisu, G.; Ui, S.; Ohkuma, M.; Kudo, T.; Kusunoki, M. Crystallization and preliminary x-ray studies of L-(+)-2,3-butanediol dehydrogenase from Brevibacterium saccharolyticum C-1012 (2001), Protein Pept. Lett., 8, 57-61.
[Takusagawa 2001] Takusagawa, Y.; Otagiri, M.; Ui, S.; Ohtsuki, T.; Mimura, A.; Ohkuma, M.; Kudo, T. Purification and characterization of L-2,3-butanediol dehydrogenase of Brevibacterium saccharolyticum C-1012 expressed in Escherichia coli (2001), Biosci. Biotechnol. Biochem., 65, 1876-1878.
[Gonzalez 2010] Gonzalez, E.; Fernandez, M.R.; Marco, D.; Calam, E.; Sumoy, L.; Pares, X.; Dequin, S.; Biosca, J.A. Role of Saccharomyces cerevisiae oxidoreductases Bdh1p and Ara1p in the metabolism of acetoin and 2,3-butanediol (2010), Appl. Environ. Microbiol., 76, 670-679.
[Otagiri 2010] Otagiri, M.; Ui, S.; Takusagawa, Y.; Ohtsuki, T.; Kurisu, G.; Kusunoki, M. Structural basis for chiral substrate recognition by two 2,3-butanediol dehydrogenases (2010), FEBS Lett., 584, 219-223.
[Wang 2014] Wang, Z.; Song, Q.; Yu, M.; Wang, Y.; Xiong, B.; Zhang, Y.; Zheng, J.; Ying, X. Characterization of a stereospecific acetoin(diacetyl) reductase from Rhodococcus erythropolis WZ010 and its application for the synthesis of (2S,3S)-2,3-butanediol (2014), Appl. Microbiol. Biotechnol., 98, 641-650.
[Shimegi 2014] Shimegi, T.; Ooyama, T.; Ohtsuki, T.; Kurisu, G.; Kusunoki, M.; Ui, S. Crystallization and preliminary X-ray diffraction analysis of domain-chimeric L-(2S,3S)-butanediol dehydrogenase (2014), Acta Crystallogr. Sect. F, 70, 461-463.
[Xu 2016] Xu, G.C.; Bian, Y.Q.; Han, R.Z.; Dong, J.J.; Ni, Y. Cloning, expression, and characterization of budC gene encoding meso-2,3-butanediol dehydrogenase from Bacillus licheniformis (2016), Appl. Biochem. Biotechnol., 178, 604-617.
[Jojima 2015] Jojima, T.; Igari, T.; Moteki, Y.; Suda, M.; Yukawa, H.; Inui, M. Promiscuous activity of (S,S)-butanediol dehydrogenase is responsible for glycerol production from 1,3-dihydroxyacetone in Corynebacterium glutamicum under oxygen-deprived conditions (2015), Appl. Microbiol. Biotechnol., 99, 1427-1433.
[Takeda 2014] Takeda, M.; Anamizu, S.; Motomatsu, S.; Chen, X.; Thapa Chhetri, R. Identification and characterization of a mycobacterial NAD+-dependent alcohol dehydrogenase with superior reduction of diacetyl to (S)-acetoin (2014), Biosci. Biotechnol. Biochem., 78, 1879-1886.
[Shimegi 2015] Shimegi, T.; Mochizuki, K.; Oyama, T.; Ohtsuki, T.; Kusunoki, M.; Ui, S. Modification of chimeric (2S, 3S)-butanediol dehydrogenase based on structural information (2015), Protein Pept. Lett., 22, 226-233.
[Wang 2013] Wang, Y.; Li, L.; Ma, C.; Gao, C.; Tao, F.; Xu, P. Engineering of cofactor regeneration enhances (2S,3S)-2,3-butanediol production from diacetyl (2013), Sci. Rep., 3, 2643.
[Guo 2016] Guo, Z.; Zhao, X.; He, Y.; Yang, T.; Gao, H.; Li, G.; Chen, F.; Sun, M.; Lee, J.K.; Zhang, L. Efficient (3R)-acetoin production from meso-2,3-butanediol using a new whole-cell biocatalyst with co-expression of meso-2,3-butanediol dehydrogenase, NADH oxidase and Vitreoscilla hemoglobin (2016), J. Microbiol. Biotechnol., 27, 92-100 .
[Liu 2018] Liu, Q.; Liu, Y.; Kang, Z.; Xiao, D.; Gao, C.; Xu, P.; Ma, C. 2,3-Butanediol catabolism in Pseudomonas aeruginosa PAO1 (2018), Environ. Microbiol., 20, 3927-3940 .
[Dias 2018] Dias, B.D.C.; Lima, M.E.D.N.V.; Vollu, R.E.; da Mota, F.F.; da Silva, A.J.R.; de Castro, A.M.; Freire, D.M.G.; Seldin, L. 2,3-Butanediol production by the non-pathogenic bacterium Paenibacillus brasilensis (2018), Appl. Microbiol. Biotechnol., 102, 8773-8782 .
[Pu 2017] Pu, Z.; Ji, F.; Wang, J.; Zhang, Y.; Sun, W.; Bao, Y. Rational design of meso-2,3-butanediol dehydrogenase by molecular dynamics simulation and experimental evaluations (2017), FEBS Lett., 591, 3402-3413 .